beta-Mannosidosis
KEGG disease H00140
Category: Inherited metabolic disorder, Lysosomal disease

Beta-Mannosidosis (MANSB) is an autosomal recessive lysosomal storage disorder caused by deficient activity of beta-mannosidase. This disorder is characterized by mental retardation, behavioural problems, hearing loss, recurrent respiratory infections, angiokeratoma, facial dysmorphism, skeletal deformation, seizures, hypotonia, demyelinating polyneuropathy, and hepatosplenomegaly.

[Genes]
* MANBA (mannosidase beta)

[Pathways]
* Lysosome (hsa04142)
* Other glycan degradation (hsa00511)

[Parent group]
* Glycoproteinoses
* Lysosomal storage disease

[Classification]
* Human diseases in ICD-11 classification > 05 Endocrine, nutritional or metabolic diseases > Metabolic disorders > Inborn errors of metabolism > 5C56  Lysosomal diseases

[Cross-references]
* ICD-11: 5C56.21
* MeSH: D044905
* OMIM: 248510

[References]
* Winchester B. Lysosomal metabolism of glycoproteins. Glycobiology 15:1R-15R (2005) doi:10.1093/glycob/cwi041
* Michalski JC and Klein A. Glycoprotein lysosomal storage disorders: alpha- and beta-mannosidosis, fucosidosis and alpha-N-acetylgalactosaminidase deficiency. Biochim Biophys Acta 1455:69-84 (1999) doi:10.1016/S0925-4439(99)00077-0
* Labauge P et al. Beta-mannosidosis: a new cause of spinocerebellar ataxia. Clin Neurol Neurosurg 111:109-10 (2009) doi:10.1016/j.clineuro.2008.09.007
